Compound: Spinosyn D
KEGG compound C11056
Also called: Spinosad factor D

[Properties]
Formula: C42H67NO10
Exact mass: 745.4765
Mol weight: 745.98
Sequence: 0 Mtk  1 Mae  2 Mak  3 Mtk  4 Mad  5 Mak  6 Mak  7 Mad  8 Mad 9 Mad  10 Man
Type: PK
Organism: Saccharopolyspora spinosa
Gene: 0-1 spnA [UP:Q9ALM6]; 2 spnB [UP:Q9ALM5]; 3-4 spnC [UP:Q9ALM4]; 5-7 spnD [UP:Q9ALM3]; 8-10 spnE [UP:Q9ALM2]

[Cross-references]
CAS: 131929-63-0
PubChem: 13238
NIKKAJI: J739.086F
